ModelSEED model template for human. Each reaction is followed by the functional roles that bring it into a model.

2 NADPH + 2 H+ + Trinitrotoluene <=> H2O + 2 NADP + 4-Hydroxylamino-2,6-dinitrotoluene (rxn07804; gapfilling)
2 NADPH + 2 H+ + 4-Hydroxylamino-2,6-dinitrotoluene <=> H2O + 2 NADP + 2,4-Dihydroxylamino-6-nitrotoluene (rxn07805; conditional)
NADPH + H+ + 2,4-Dihydroxylamino-6-nitrotoluene <=> H2O + NADP + 4-Amino-2-hydroxylamino-6-nitrotoluene (rxn07806; conditional)
2 NADH + 2 H+ + Trinitrotoluene <=> H2O + 2 NAD + 4-Hydroxylamino-2,6-dinitrotoluene (rxn07807; gapfilling)
NADH + H+ + 4-Hydroxylamino-2,6-dinitrotoluene <=> H2O + NAD + 4-Amino-2,6-dinitrotoluene (rxn07808; conditional)
3 NADH + 3 H+ + 4-Amino-2,6-dinitrotoluene <=> 2 H2O + 3 NAD + 2,4-Diamino-6-nitrotoluene (rxn07836; conditional)
Acetyl-CoA + 2,4-Diamino-6-nitrotoluene <=> CoA + 4-Acetamido-2-amino-6-nitrotoluene (rxn07826; conditional)
2 NADH + 2 H+ + Trinitrotoluene <=> H2O + 2 NAD + 2-Hydroxylamino-4,6-dinitrotoluene (rxn07832; gapfilling)
NADH + H+ + 2-Hydroxylamino-4,6-dinitrotoluene <=> H2O + NAD + 2-Amino-4,6-dinitrotoluene (rxn07833; conditional)
3 NADH + 3 H+ + 2-Amino-4,6-dinitrotoluene <=> 2 H2O + 3 NAD + 2,6-Diamino-4-nitrotoluene (rxn07834; conditional)
3 NADH + 3 H+ + 2,4-DNT <=> 2 H2O + 3 NAD + 2-Amino-4-nitrotoluene (rxn16093; gapfilling)
3 NADH + 3 H+ + 2-Amino-4-nitrotoluene <=> 2 H2O + 3 NAD + 2,4-Diaminotoluene (rxn16092; gapfilling)
3 NADH + 3 H+ + 2,4-DNT <=> 2 H2O + 3 NAD + 4-Amino-2-nitrotoluene (rxn16094; gapfilling)
3 NADH + 3 H+ + 4-Amino-2-nitrotoluene <=> 2 H2O + 3 NAD + 2,4-Diaminotoluene (rxn16097; gapfilling)
NADH + O2 + H+ + 2,4-DNT <=> NAD + Nitrite + 4-Methyl-5-nitrocatechol (rxn16095; gapfilling)
NADPH + O2 + 4-Methyl-5-nitrocatechol <=> H2O + NADP + Nitrite + 2-Hydroxy-5-methylquinone (rxn16096; gapfilling)
NADH + 2 H+ + 2-Hydroxy-5-methylquinone => NAD + 2,4,5-Trihydroxytoluene (rxn16098; gapfilling)
O2 + 2,4,5-Trihydroxytoluene => H+ + cis,cis-2,4-Dihydroxy-5-methyl-6-oxo-2,4-hexadienoate (rxn16099; gapfilling)
H2O + cis,cis-2,4-Dihydroxy-5-methyl-6-oxo-2,4-hexadienoate => Pyruvate + H+ + (S)-Methylmalonate semialdehyde (rxn16100; gapfilling)
3 NADPH + 3 H+ + 2,4-DNT <=> 2 H2O + 3 NADP + 2-Amino-4-nitrotoluene (rxn16103; gapfilling)
3 NADPH + 3 H+ + 2-Amino-4-nitrotoluene <=> 2 H2O + 3 NADP + 2,4-Diaminotoluene (rxn16102; gapfilling)
3 NADPH + 3 H+ + 2,4-DNT <=> 2 H2O + 3 NADP + 4-Amino-2-nitrotoluene (rxn16104; gapfilling)
3 NADPH + 3 H+ + 4-Amino-2-nitrotoluene <=> 2 H2O + 3 NADP + 2,4-Diaminotoluene (rxn16105; gapfilling)
NADPH + H+ + 4-Hydroxylamino-2,6-dinitrotoluene <=> H2O + NADP + 4-Amino-2,6-dinitrotoluene (rxn07809; conditional)
2 NADH + 2 H+ + 4-Amino-2,6-dinitrotoluene <=> H2O + 2 NAD + 4-Amino-2-hydroxylamino-6-nitrotoluene (rxn07837; conditional)
3 NADH + 3 H+ + 2-Amino-4,6-dinitrotoluene <=> 2 H2O + 3 NAD + 2,4-Diamino-6-nitrotoluene (rxn07835; conditional)
2,4-Dihydroxylamino-6-nitrotoluene <=> 4-Amino-6-hydroxylamino-3-methyl-2-nitrophenol (rxn07838; gapfilling)
O2 + 4 4-Hydroxylamino-2,6-dinitrotoluene <=> 4 H2O + 2 2,2',6,6'-Tetranitro-4,4'-azoxytoluene (rxn11690; gapfilling)
O2 + 2 4-Hydroxylamino-2,6-dinitrotoluene + 2 2-Hydroxylamino-4,6-dinitrotoluene <=> 4 H2O + 2 2,4',6,6'-Tetranitro-2',4-azoxytoluene (rxn11691; gapfilling)
O2 + 4 2-Hydroxylamino-4,6-dinitrotoluene <=> 4 H2O + 2 4,4',6,6'-Tetranitro-2,2'-azoxytoluene (rxn11692; gapfilling)

These steps belong to the pathway Nitrotoluene degradation.